Relations of Homo sapiens HOXB-AS2 in Comparative Toxicogenomics Database, through Pathway Commons

HOXB-AS2 is affected by aristolochic acid A [PMID 33212167].